Pathway: lipid IV(A) biosynthesis
Organism: Methylorubrum extorquens (strain CM4 / NCIMB 13688) (Methylobacterium extorquens)

Class: Glycolipid biosynthesis

Sub-pathway: lipid IV(A) from (3R)-3-hydroxytetradecanoyl-[acyl-carrier-protein] and UDP-N-acetyl-alpha-D-glucosamine
Step 6 of 6: Tetraacyldisaccharide 4'-kinase, gene lpxK (Mchl_3195), UniProt B7KT03, EC 2.7.1.130
  a lipid A disaccharide + ATP = a lipid IVA + ADP + H(+) [RHEA:67840]
  Function: Transfers the gamma-phosphate of ATP to the 4'-position of a tetraacyldisaccharide 1-phosphate intermediate (termed DS-1-P) to form tetraacyldisaccharide 1,4'-bis-phosphate (lipid IVA).
  Evidence for the pathway: by sequence model
